# C1x-C1y:*-O1a:C1y+C8y-C1y+C8y
KEGG reaction class RC01552 (atom-type changes at the reaction centre, the different atoms and the matched atoms)

## Substrate-product pairs
* cis-3,4-Leucopelargonidin / Afzelechin
* Leucocyanidin / (+)-Catechin
* Leucodelphinidin / (+)-Gallocatechin
* 10-Hydroxycarbazepine / Dihydroxycarbazepine
* 4'-Demethyldeoxypodophyllotoxin / 4'-Demethylepipodophyllotoxin
* Deoxypodophyllotoxin / Podophyllotoxin
* Equol / (3S,4R)-Tetrahydrodaidzein
* (S)-1-Hydroxy-cis-N-methylcanadine / (13S,14R)-1,13-Dihydroxy-cis-N-methylcanadine

## Reactions
* Leucocyanidin + NADPH + H+ <=> (+)-Catechin + NADP+ + H2O (R06532)
* Leucodelphinidin + NADPH + H+ <=> (+)-Gallocatechin + NADP+ + H2O (R06533)
* cis-3,4-Leucopelargonidin + NADPH + H+ <=> Afzelechin + NADP+ + H2O (R06615)
* 10-Hydroxycarbazepine <=> Dihydroxycarbazepine (R08322)
* 4'-Demethyldeoxypodophyllotoxin + [Reduced NADPH---hemoprotein reductase] + Oxygen <=> 4'-Demethylepipodophyllotoxin + [Oxidized NADPH---hemoprotein reductase] + H2O (R11212)
* (S)-1-Hydroxy-cis-N-methylcanadine + [Reduced NADPH---hemoprotein reductase] + Oxygen <=> (13S,14R)-1,13-Dihydroxy-cis-N-methylcanadine + [Oxidized NADPH---hemoprotein reductase] + H2O (R11688)
* Deoxypodophyllotoxin <=> Podophyllotoxin (R12127)
* (3S,4R)-Tetrahydrodaidzein <=> Equol (R13057)

## Pathways
* Flavonoid biosynthesis (rn00941)
* Degradation of flavonoids (rn00946)
* Isoquinoline alkaloid biosynthesis (rn00950)
* Drug metabolism - cytochrome P450 (rn00982)
* Biosynthesis of various plant secondary metabolites (rn00999)
* Metabolic pathways (rn01100)
* Biosynthesis of secondary metabolites (rn01110)

## Orthologs
* leucoanthocyanidin reductase [EC:1.17.1.3] (K13081)
* (S)-1-hydroxy-N-methylcanadine 13-hydroxylase [EC:1.14.14.163] (K22094)
* tetrahydrodaidzein reductase (K26071)
